MNXR186036: reaction in the MetaNetX namespace

Reaction: S-adenosyl-L-homocysteine + 3 H(+) + N(omega),N'(omega)-dimethyl-L-argininyl residue = S-adenosyl-L-methionine + Cytochrome-c-N-O-methyl-arginines
Mass and charge balanced.
Compounds:
- S-adenosyl-L-homocysteine (MNXM1102167; chebi:57856), C14H20N6O5S, charge 0, SMILES NC1=NC=NC2=C1N=CN2[C@@H]1O[C@H](CSCC[C@H]([NH3+])C(=O)[O-])[C@@H](O)[C@H]1O
- H(+) (MNXM1; mnx:PROTON), H, charge 1, SMILES [H+]
- N(omega),N'(omega)-dimethyl-L-argininyl residue (MNXM63044; chebi:61916), C8H16N4O*2, charge 0, SMILES [*]N[C@@H](CCCN/C(=N\C)NC)C([*])=O
- S-adenosyl-L-methionine (MNXM1363767; chebi:59789), C15H23N6O5S, charge 1, SMILES C[S+](CC[C@H]([NH3+])C(=O)[O-])C[C@H]1O[C@@H](N2C=NC3=C2N=CN=C3N)[C@H](O)[C@@H]1O
- Cytochrome-c-N-O-methyl-arginines (MNXM507435; seedM:cpd26776), C7H16N4O*2, charge 2, SMILES [*][NH2+][C@@H](CCCNC(=[NH2+])NC)C([*])=O

The same reaction in each source database:
- ModelSEED rxn44983: S-Adenosyl-L-methionine + Cytochrome-c-N-O-methyl-arginines = S-Adenosyl-homocysteine + H+ + Protein-N-Nprime-omega-dimethyl-arginine
